WASL+WIPF3
Organism: Homo sapiens
Identifier: complex of A6NGB9_O00401

Regulation collected from pathway and interaction resources:
Signalling regulators without a cited paper, each activates WASL+WIPF3: NCK1, NCK2 [KEGG-MEDICUS]

Intercellular roles and location: intracellular